Pathway figure: Role of BRCA in DNA damage response pathway is regulated by h HSS1-overexpression in U87 cells
Paper: Human hematopoietic signal peptide-containing secreted 1 (hHSS1) modulates genes and pathways in glioma: implications for the regulation of tumorigenicity and angiogenesis. Katiana S Junes-Gill, et al. BMC Cancer. 2014;14:920. PMC4295481, F2

Caption: Role of BRCA in DNA damage response pathway is regulated by h HSS1-overexpression in U87 cells. Blue color indicates down-regulation of a gene, orange color indicates up-regulation of a gene. This analysis was done using Ingenuity iReport.
